Organism: Saccharomyces cerevisiae S288C
Source: CYC2008 curated catalogue

Subunits:
- AIR2
- MTR4
- PAP2

Method: Affinity Capture-Western,Affinity Capture-MS
References: PMID 15828860

Complex: TRAMP complex (Air2p)